Pathway figure: Mechanism underlying promotion of RANKL expression in KCOT stromal fibroblasts
Paper: TGF-β in jaw tumor fluids induces RANKL expression in stromal fibroblasts. Chiaki Yamada, et al. Int J Oncol. 2016 Aug;49(2):499-508. PMC4922833, F11
Text mining of the figure suggests these Homo sapiens genes: TNFSF11, TGFB2, TGFB1, IL1A, TGFB3

Caption: Mechanism underlying promotion of RANKL expression in KCOT stromal fibroblasts. It was demonstrated that TGF-β and IL-1α possess the latent capacity to directly promote osteoclast formation from osteoclast precursors and may be involved in jawbone resorption by inducing RANKL expression in stromal fibroblasts and promoting osteoclast formation. It was thus demonstrated that induction of RANKL expression in stromal fibroblasts occurs by two pathways: a TGF-β pathway, which is not mediated by COX-2-PGE2 synthesis, and an IL-1α pathway. It was also demonstrated that TGF-β signals synergistically promote IL-1α signal-induced COX-2-PGE2 synthesis, thus promoting RANKL expression.
